Relations of Homo sapiens ILF3 in PhosphoSitePlus, through Pathway Commons

ILF3 has its phosphorylation controlled by AKT1 [PMID 18097023, 20870937]; CDK2 [PMID 16094384, 17287340, 18452278, 18578522, 18669648, 18707149 and 37 more]; PRKCB [PMID 18097023, 20870937].